Reaction: cyclosporin A sulfate [side 1] = cyclosporin A sulfate [side 2]
Mass and charge balanced. Transport between compartments.
Compounds:
- cyclosporin A sulfate (MNXM744671; chebi:229978), C62H110N11O15S, charge -1, SMILES C/C=C/C[C@@H](C)[C@@H](OS(=O)(=O)[O-])[C@H]1C(=O)N[C@@H](CC)C(=O)N(C)CC(=O)N(C)[C@@H](CC(C)C)C(=O)N[C@@H](C(C)C)C(=O)N(C)[C@@H](CC(C)C)C(=O)N[C@@H](C)C(=O)N[C@H](C)C(=O)N(C)[C@@H](CC(C)C)C(=O)N(C)[C@@H](CC(C)C)C(=O)N(C)[C@@H](C(C)C)C(=O)N1C

The same reaction in each source database:
- BiGG: Cyclosporine-sulphate [extracellular] = Cyclosporine-sulphate [cytosol]
- BiGG: Cyclosporine-sulphate [model boundary] = Cyclosporine-sulphate [extracellular]
- VMH: cyclosporine-sulphate [cytosol] => cyclosporine-sulphate [extracellular]

Names: Efflux of cyclosporine-sulphate into hepatic vein; Exchange reaction for cyclosporine-sulphate in hepatic vein

Source identifiers: BiGG CSASULPtev, BiGG EX_csasulp_e, VMH CSASULPtev
MetaNetX MNXR155389
